mxa (ZFIN:ZDB-GENE-030721-5)
Organism: Danio rerio
Type: Gene Ontology causal activity model

Annotated activities:
- mxa acts causally upstream of or within response to bacterium [direct assay: PMID 27235368]
- mxa acts causally upstream of or within response to arsenic-containing substance [direct assay: PMID 16007375]
- mxa acts causally upstream of or within response to virus [direct assay: PMID 17371995]